NAPA: innate immunity interactions
Curated in InnateDB. Organism: Homo sapiens.

- IL7R interacts with NAPA (physical association). anti bait coimmunoprecipitation, CD4-positive helper T cell, PMID 20167604
- NAPA interacts with STX4 (physical association). pull down, T cell, embryonic kidney cell line, PMID 16189514; affinity chromatography technology, PMID 16189514
- NAPA interacts with Stat3 (physical association). pull down, epithelial cell, embryonic kidney cell line, PMID 24013128